Ortholog: adhesin Hsf
KEGG ortholog K12690
Symbol: hsf

Functional classification
  KEGG Orthology (KO) > Brite Hierarchies > Protein families: signaling and cellular processes > Secretion system
  Secretion system > Type V secretion system > Autotransporter-2 (AT-2) family

Cross-references
  COG: COG5295
  TC: 1.B.40.2.1

References
  Scarselli M et al. Neisseria meningitidis NhhA is a multifunctional trimeric autotransporter adhesin. Mol Microbiol 61:631-44 (2006) doi:10.1111/j.1365-2958.2006.05261.x
  Griffiths NJ et al. Meningococcal surface fibril (Msf) binds to activated vitronectin and inhibits the terminal complement pathway to increase serum resistance. Mol Microbiol 82:1129-49 (2011) doi:10.1111/j.1365-2958.2011.07876.x
